Possible Homo sapiens genes, matched automatically to the figure's text: POU4F3, ATF4, EIF2A

Caption: A simple diagram shows that POU4F3 suppresses LUAD via activating PERK/eIF2α/ATF4/CHOP pathway.
Paper: POU4F3 Acts as a Tumor Suppressor in Lung Adenocarcinoma via the Endoplasmic Reticulum Stress Signaling Pathway. Xiaoxue Chai, et al. J Cancer. 2022;13(2):554-564. PMC8771506, F6
Pathway figure: POU4F3 Acts as a Tumor Suppressor in Lung Adenocarcinoma via the Endoplasmic Reticulum Stress Signaling Pathway
